4-amino-4-deoxy-beta-L-arabinose-lipid A biosynthesis in Escherichia coli O8 (strain IAI1)

Class: Lipopolysaccharide metabolism

Member: Undecaprenyl phosphate-alpha-4-amino-4-deoxy-L-arabinose arabinosyl transferase, gene arnT (ECIAI1_2334), UniProt B7M5T9, EC 2.4.2.43
  4-amino-4-deoxy-alpha-L-arabinopyranosyl di-trans,octa-cis-undecaprenyl phosphate + lipid IVA = lipid IIA + di-trans,octa-cis-undecaprenyl phosphate.
  Location: Cell inner membrane; Multi-pass membrane protein
  Evidence for the pathway: by sequence model
